JUN (Homo sapiens): relations recorded in Comparative Toxicogenomics Database
Gene-to-gene relations here were derived automatically, often by joining two papers through a shared chemical. They need not mean that one gene acts on the other.

JUN changes the state of MAPK1 [PMID 17346688]; MAPK3 [PMID 17346688]; MUC5AC [PMID 29787794]; PARP1 [PMID 24750999]; RB1 [PMID 21726611].
JUN controls expression of ADAM17 [PMID 23791922]; AGT [PMID 17214612]; AKR1B10 [PMID 25463304]; CCND1 [PMID 7559524, 8134134, 9710644, 9878062, 10201372, 10318916 and 20 more]; CDK4 [PMID 21726611]; CDKN1A [PMID 7664346, 8242752, 8343963, 8988173, 11231058, 12086670 and 18 more]; CP; CXCL8 [PMID 7510691, 15256456, 16197369, 16809637, 16846747]; CYP7A1 [PMID 30709899]; DPYD; FAS [PMID 19720122]; FASLG [PMID 8612134, 9395475, 10570264, 10970869, 19720122]; FOS [PMID 2115122, 2122257, 2498806, 2839774]; GADD45A [PMID 25469469]; HMGB1 [PMID 19833897]; HMOX1 [PMID 24934751]; ICAM1 [PMID 22166487]; IL33 [PMID 35776887]; KLRC3 [PMID 17395694]; MIR122 [PMID 23791922]; MMP11 [PMID 11978551]; MMP9 [PMID 16554298, 19371443, 20392257, 27829220]; MUC5AC [PMID 29787794]; MYC [PMID 7477410, 11389443, 11847100, 14523011, 16076903, 18347071 and 1 more]; PPP2CA [PMID 23288922].
JUN controls expression of PTEN [PMID 16676006, 17346688]; PTGS2 [PMID 10816557, 11356833, 22288910]; REST [PMID 26307266]; RUNX2 [PMID 32198086]; S100A12 [PMID 19833897]; S100A8 [PMID 19833897]; SESN2 [PMID 25637945]; SFTPA1 [PMID 35689653]; SFTPB [PMID 35689653]; SPP1 [PMID 17360982]; SREBF2 [PMID 33677747]; TNF [PMID 23288922]; TREX1 [PMID 23578789]; VEGFA.
JUN has its expression controlled by BCL2L1 [PMID 29330302]; BLVRA [PMID 15741166]; CAT [PMID 7662713]; DNMT3A [PMID 20426865]; EGF [PMID 15542774, 24758408]; FBP1 [PMID 28624442]; GPER1 [PMID 19153601]; HMOX1 [PMID 27829220]; HOTAIRM1 [PMID 36066426]; IAPP; IGF1 [PMID 17458902]; IL1A; IL1B; MAPK1 [PMID 1460037, 1535827, 10493750]; MAPK12; MAPK3 [PMID 1460037, 1535827, 10493750]; NOG [PMID 27188386]; NR1I2 [PMID 21127053]; PRKCB [PMID 36066426]; PSME4 [PMID 32368861]; SOD2 [PMID 10464329]; SRSF3 [PMID 24284797]; SULF1 [PMID 29673857]; TGFB1 [PMID 30165855]; TNF [PMID 19117987, 30096344].
JUN has its expression controlled by UCA1 [PMID 29248574].
JUN has its state changed by ABCB1 [PMID 10620351, 15112361, 15861398, 15880572, 19351845, 20148354]; ABCC1 [PMID 12018890, 18822310, 20074581, 23052202]; ABCG2 [PMID 15880572, 19232821, 19351845, 24015267, 37660740]; ADIPOQ [PMID 17088408, 17395694, 19081562]; ADRB2 [PMID 11675405]; AGL [PMID 19833897, 24700805, 28478229]; AGT; AHR [PMID 8738555, 19833897, 28478229]; AKR1B1 [PMID 15880572, 19351845, 37257577]; AKR1C3 [PMID 17088408, 17395694, 19010312, 20036328]; AKT1 [PMID 18089842, 27087131]; ALDH1A1 [PMID 27793605, 30709899]; ALDH1A2 [PMID 10862743, 12547725, 16166285, 16368932, 16818722, 16982809 and 4 more]; ALDH1A3 [PMID 16207763, 16836633, 17473173, 17526768, 18831967, 21138835 and 1 more]; APEX1 [PMID 23370007]; APP; AQP9 [PMID 15336539, 16968895, 18822310, 19100828, 20074581, 23563754 and 1 more]; AREG [PMID 27117977]; BCAR1 [PMID 12902192]; BMP15 [PMID 17088408, 17395694, 22366471]; BMP2 [PMID 17088408, 17395694, 23313114]; CAMP [PMID 19748465]; CAT [PMID 17309078]; CD40LG; CFTR [PMID 19038233, 20372086].
JUN has its state changed by CGA [PMID 17088408, 17395694, 19501113, 20378682, 22451503]; CGB3 [PMID 8263139, 17088408, 17395694, 18191855, 19368227, 20130263 and 3 more]; CGB5 [PMID 8263139, 17088408, 17395694, 18191855, 19368227, 20130263 and 3 more]; CGB8 [PMID 8263139, 17088408, 17395694, 18191855, 19368227, 20130263 and 3 more]; CNR1 [PMID 8526880]; COMT [PMID 15288375, 17088408, 17395694]; CSF3 [PMID 18822310, 20074581, 22940758]; CYP17A1 [PMID 15562394, 15640159, 15666818, 15934942, 16030167, 25969534 and 1 more]; CYP19A1 [PMID 9435150, 16024248, 16030167, 16054388, 16569475, 17088408 and 5 more]; CYP1A1 [PMID 17088408, 17395694, 19666078, 31374317, 38230788]; CYP1A2 [PMID 15294457, 15814102, 19666078, 38230788]; CYP1B1 [PMID 15322261, 19666078, 38230788]; CYP26A1 [PMID 18059332, 30709899]; CYP26B1 [PMID 29379198, 30709899]; CYP2B6 [PMID 15294457, 15814102]; CYP2C19 [PMID 9714305, 11849044, 17088408, 17395694, 30500380]; CYP2D6 [PMID 15294457, 15814102, 21402134, 23288922, 23791922]; CYP2E1 [PMID 15051535, 23288922, 23791922]; CYP3A4 [PMID 11849044, 15294457, 15814102, 21402134, 23288922, 23791922 and 1 more]; CYP3A5 [PMID 21402134, 23288922, 23791922]; DEK [PMID 19833897, 28478229, 28558019]; DUSP1 [PMID 20708668, 21911040]; DUSP8 [PMID 32780722]; EGF; EGFR [PMID 14674888].
JUN has its state changed by EGR1 [PMID 29787794]; ERBB2 [PMID 25221644]; EREG [PMID 27117977]; ESR1 [PMID 16061840, 17088408, 17395694, 19833897, 24015267, 28478229 and 2 more]; ESRRA [PMID 17088408, 17395694, 20351196]; F2 [PMID 2125206, 22561169]; FAM66C [PMID 19833897, 28478229, 34418280]; FBXO6 [PMID 25374377]; FGF21 [PMID 15902306, 19833897, 28478229]; FGF8 [PMID 17088408, 17395694]; FGF9 [PMID 17088408, 17395694, 22798350]; FSHB [PMID 8263139, 17028438, 17088408, 17395694, 18535249, 19081562 and 13 more]; G3BP1 [PMID 19833897, 28478229, 35945655]; GCLC [PMID 18556457, 20219890, 24015267]; GDF9 [PMID 17088408, 17395694, 22366471]; GLO1 [PMID 19833897]; GPER1 [PMID 20153348]; HCAR2 [PMID 16386710, 30709899]; HCAR3 [PMID 16386710, 30709899]; HGF; HMGB1; HMOX1 [PMID 18200630, 21660147, 30709899]; HNF1B [PMID 19833897, 28478229, 32623698]; HRAS [PMID 11889192]; HSD17B1 [PMID 16054388, 17088408, 17395694, 18855374, 25969534].
JUN has its state changed by HSD17B12 [PMID 16166196, 17088408, 17280614, 17395694, 17641292]; HSD17B2 [PMID 16054388, 17088408, 17395694, 25969534]; HSD17B4 [PMID 16054388, 17088408, 17395694, 25969534]; HSD17B7 [PMID 16054388, 17088408, 17395694]; IFNG [PMID 19549798]; IGF1 [PMID 17088408, 17395694, 17656051, 19081562, 19833897, 21239528 and 6 more]; IGF2 [PMID 17088408, 17395694, 24055520]; IL10; IL1A; IL1B; IL2; IL6 [PMID 22561169, 24576911]; INS [PMID 3511099, 7956951, 8725009, 8895337, 9589670, 11162573 and 21 more]; KCND2 [PMID 19833897, 28478229, 34418280]; LEP [PMID 10965932, 22561169]; LHB [PMID 8263139, 17088408, 17395694, 19394185, 23433069]; LPL [PMID 19833897, 20628023, 28478229]; MAP2K1 [PMID 27087131, 27634460]; MAP2K4 [PMID 14701702, 24910982]; MAP2K6 [PMID 9442025]; MAP2K7 [PMID 16707465]; MAP3K1 [PMID 11160861]; MAP3K20; MAPK1 [PMID 1496019, 1922387, 7600582, 7737130, 7744008, 7992057 and 167 more]; MAPK8 [PMID 1496019, 1922387, 7600582, 7652575, 7737130, 7744008 and 198 more].
JUN has its state changed by MIF; MIR200B [PMID 21954225]; MIR23B [PMID 19833897, 28478229, 34418280]; MIR590 [PMID 33677747]; MPO [PMID 1666626, 11849044, 23288922, 23791922, 26262998]; MT1A [PMID 22995156, 24015267]; MT2A [PMID 20303360, 21328412, 24015267]; NAMPT [PMID 17088408, 17395694, 23315983]; NAT2 [PMID 19833897, 28478229]; NR0B2 [PMID 19833897, 22062806, 28478229]; NR1I2 [PMID 19833897, 24204015, 26616219, 28478229]; NUPR1 [PMID 16822955, 19833897, 28478229]; OGA; PARP1 [PMID 28478229]; PKM [PMID 19833897, 22574221, 28478229]; PON2 [PMID 16185677, 19833897, 28478229]; PPARA [PMID 19833897, 20404010, 28478229]; PPARG [PMID 19833897, 28478229, 30709899, 32623698]; PRAM1 [PMID 15637062]; PRKN [PMID 15198987]; PRL [PMID 2943108, 12650681, 17088408, 17395694]; PTGDS [PMID 16386710, 30709899]; PTGS1 [PMID 16386710, 30709899]; RBP4 [PMID 19833897, 28478229, 31228551]; RDH10 [PMID 16982809, 30709899].
JUN has its state changed by RETN [PMID 14671216, 19833897, 28478229]; RNASEL [PMID 19833897, 24651439, 28478229]; RNF7 [PMID 17240529]; SDR16C5 [PMID 27793605, 30709899]; SGK2 [PMID 19833897, 24204015, 28478229]; SLC11A2 [PMID 12388109, 22561169, 22562489, 23764342, 24015267, 28904291]; SLC19A3 [PMID 25469469, 26528626]; SLC22A1 [PMID 9260930, 10620351, 11388889, 12110607, 16141367, 16142924 and 9 more]; SLC22A2 [PMID 9260930, 12110607, 16141367, 17220237, 19740083, 20924140 and 3 more]; SLC22A23 [PMID 25469469, 28597291]; SLC22A3 [PMID 9830022, 10966924, 12110607, 12411423, 16141367, 20562519 and 4 more]; SLC22A4 [PMID 15880572, 19351845, 37453608]; SLC22A5 [PMID 15880572, 19351845, 37453608]; SLC29A4 [PMID 15880572, 19351845, 20858707, 25469469, 37453608]; SLC2A1 [PMID 10780954, 17064664, 18822310, 19833897, 20074581, 21265952 and 2 more]; SLC30A10 [PMID 22561169, 22926781, 24576911, 26628504, 28860195]; SLC39A14 [PMID 22561169, 24015267, 24576911, 28860195, 28904291]; SLC39A8 [PMID 18556457, 20219890, 22345571, 24015267, 26102734, 34822840]; SLC40A1 [PMID 22178646, 22561169]; SLC47A1 [PMID 22419765, 24015267, 25469469, 27871888]; SLC47A2 [PMID 22419765, 24015267, 25469469, 27871888]; SLC5A1 [PMID 19833897, 23927891, 28478229]; SLC6A2 [PMID 24841869, 25469469, 29908239]; SLC6A3 [PMID 17250655, 24841869, 25469469, 29908239]; SLC9A1 [PMID 15880572, 19351845].
JUN has its state changed by SLCO1A2 [PMID 10620351, 20148354, 24947867]; SLCO1B1 [PMID 10620351, 20148354, 24947867]; SLCO1B3 [PMID 10620351, 20148354, 24947867]; SLCO2A1 [PMID 10620351, 20148354, 24947867]; SLCO2B1 [PMID 10620351, 20148354, 24947867]; SLCO5A1 [PMID 10620351, 20148354, 24947867]; SMOX [PMID 11849044, 23707493]; SNCA [PMID 19032594, 25469469]; SP1 [PMID 18556457, 20219890]; STS [PMID 16054388, 25969534]; SULT1E1 [PMID 17088408, 17395694]; TF [PMID 1375080, 8782865, 10593907, 22561169]; TGFA [PMID 27117977]; TGFB1 [PMID 17088408, 17395694, 18635743]; TGFBI; TNF [PMID 7956951, 16030167, 17088408, 17395694, 19549798, 19833897 and 4 more]; TP53 [PMID 12221076]; TRPM7 [PMID 24015267, 32080757]; TRPV5 [PMID 23968883, 24015267]; TRPV6 [PMID 21146870, 22561169, 23968883, 24015267]; YWHAZ [PMID 19833897, 28478229, 35945655].
JUN is affected by (+)-Pimaric acid [PMID 22705379]; (+)-Tetrandrine [PMID 30549224]; (+)-catechin [PMID 23706674]; (+)-pilocarpine [PMID 19927300]; (+)-taxifolin [PMID 17541156]; (-)-anisomycin [PMID 9751194, 11278392, 12902192, 15019843, 18241849, 21815634 and 1 more]; (-)-citrinin [PMID 19361540]; (-)-demecolcine [PMID 23649840]; (-)-epigallocatechin 3-gallate [PMID 12663506, 15705601, 16463383, 17931610, 31252129]; (R,R,R)-alpha-tocopherol [PMID 12684028, 14645110]; (S)-colchicine [PMID 12221076]; (S)-naringenin [PMID 30431227, 36235125]; 1,1,1-Trichloro-2-(o-chlorophenyl)-2-(p-chlorophenyl)ethane [PMID 34167450]; 1,2,5,6,9,10-hexabromocyclododecane [PMID 26718265, 32466334]; 1-(5-Isoquinolinesulfonyl)-2-Methylpiperazine [PMID 7662713]; 1-chloro-2,4-dinitrobenzene [PMID 16314067]; 1-nitropyrene [PMID 21540303]; 15-deoxy-delta(12,14)-prostaglandin J2 [PMID 11457450]; 17alpha-ethynylestradiol [PMID 14710592, 24685904]; 17beta-estradiol [PMID 2118345, 7497467, 11285193, 11473722, 11506814, 14710592 and 17 more]; 2,2',4,4',5,5'-hexachlorobiphenyl [PMID 20638727]; 2,3,7,8-tetrachlorodibenzodioxine [PMID 8625438, 8917696, 9707505, 10692565, 11804338, 11879969 and 17 more]; 2-(2-amino-3-methoxyphenyl)chromen-4-one [PMID 9442025, 9545260, 10620750, 10733514, 11297530, 11683414 and 39 more]; 2-methylcholine [PMID 21179406]; 2-palmitoylglycerol [PMID 37199045].
JUN is affected by 3',5'-cyclic AMP [PMID 10711420, 12826277]; 3',5'-cyclic GMP [PMID 11051267]; 3-aminobenzamide [PMID 15670817]; 3-isobutyl-1-methyl-7H-xanthine [PMID 8526880]; 4,4'-sulfonyldiphenol [PMID 24793377]; 4-(N-nitrosomethylamino)-1-(3-pyridyl)butan-1-one [PMID 17459420]; 4-hydroxy-TEMPO [PMID 7662713]; 4-hydroxynon-2-enal [PMID 11488593, 12419474, 16337876, 17263905, 23845594]; 4-hydroxyphenyl retinamide [PMID 15059897, 16407847]; 4-tert-octylphenol [PMID 32466334]; 5-aza-2'-deoxycytidine [PMID 23300844, 36066426]; 5-chloro-7-iodoquinolin-8-ol [PMID 29966605]; 5-fluorouracil [PMID 15205334, 16557594, 17355264]; 6-chloro-2,3,4,9-tetrahydro-1H-carbazole-1-carboxamide [PMID 26307266]; 7alpha-hydroxycholesterol [PMID 11058697]; 8-Br-cAMP [PMID 8526880]; 9-Methoxycamptothecin [PMID 23369935]; 9-cis-retinoic acid [PMID 8950452, 19812349]; AH23848 [PMID 19407222]; ATP [PMID 12513686, 24149798, 24300283]; Antimony trioxide [PMID 16112521]; Aroclor 1254 [PMID 16934159]; Arsenic [PMID 29248574, 31739468, 33736254]; Arsenic Trioxide [PMID 11304686, 12296996, 12749819, 12754411, 12931215, 14701702 and 28 more]; BAPTA [PMID 19927300].
JUN is affected by Benzo[k]fluoranthene [PMID 12799773, 21635667]; Benzoyl peroxide [PMID 9142553]; Bisphenol B [PMID 32387340]; CD437 [PMID 15059897]; CGP 12177 [PMID 15563584]; CGP 52608 [PMID 28238834]; Chitosamine [PMID 17925024]; Cinobufagin [PMID 35447139]; Copper [PMID 17032174, 20971185, 23033007, 23793354, 25167922, 30911355]; D-glucitol [PMID 24184208]; DDT [PMID 14604893]; Dasatinib [PMID 29266867]; Delta(9)-tetrahydrocannabinol [PMID 7919180, 8526880, 10700234, 11553284, 11903061, 18454173 and 1 more]; Destruxin B [PMID 22465936]; Dictamnine [PMID 34861243]; Dimaprit [PMID 9187264]; Dithiothreitol [PMID 10644709, 23370007]; Docetaxel [PMID 14724571]; Enterolactone [PMID 19167446]; FREE Fe [PMID 12393473, 20368581, 31739468]; Glucosamine [PMID 17925024]; Glucose [PMID 14505347, 16572112, 16600694, 17309078, 18180316, 19132243 and 3 more]; Glyphosate [PMID 31295307]; Goe 6976 [PMID 20152819, 21354279]; Gold [PMID 27634460].
JUN is affected by ICI-164384 [PMID 15712295]; Indeno[1,2,3-cd]pyrene [PMID 21635667]; Iron [PMID 12393473, 20368581, 31739468]; KT 5720 [PMID 26049102]; L-methionine [PMID 11880182]; LM-1685; LY294002 [PMID 15850772, 16211241, 17931610, 20338993, 27087131]; Lactic Acid [PMID 30851411]; Licochalcone B [PMID 33647349]; Lithium [PMID 11756416]; Manganese [PMID 17043766, 22561169]; Methylmethionine sulfonium salt [PMID 20110751]; Muconic dialdehyde [PMID 9111208]; N(alpha)-methyl-L-tryptophan [PMID 31054353]; N,N,N',N'-tetrakis(2-pyridylmethyl)ethylenediamine [PMID 16606632]; N-Nitrosopyrrolidine [PMID 32234424]; N-acetyl-L-cysteine [PMID 8797811, 8853906, 9043100, 12684028, 12902192, 17458902 and 17 more]; N-acetylsphingosine [PMID 33959992]; N-ethylmaleimide [PMID 23370007]; N-methyl-4-phenylpyridinium [PMID 11181820, 14724376, 17240529, 18037221, 20946892, 25469469]; NS-398 [PMID 11981761]; NSC 23766 [PMID 22166487]; Nicotine [PMID 11592233, 12421819, 17003101, 17459420, 20106947, 21511693 and 1 more]; Nodularin [PMID 27061667]; Nor-9-carboxy-delta9-THC [PMID 30521419].
JUN is affected by PP2 [PMID 16872482]; Platinum [PMID 21107699]; Resveratrol [PMID 10843709, 11408617, 11889192, 12663506, 15542774, 15698585 and 20 more]; Rosiglitazone [PMID 24793810]; S-(1,2-dichlorovinyl)-L-cysteine [PMID 15967204]; S-butyl-DL-homocysteine (S,R)-sulfoximine [PMID 11341981, 11849044, 14701702, 16112521]; SB 203580 [PMID 13679210, 18089842, 19132243, 21635667]; SB-202190 [PMID 12663670, 16169935, 22020770, 23288922]; Selegiline [PMID 14724376, 16099847]; Silver [PMID 24462830, 26014281, 28959546]; T-2 toxin [PMID 26141394, 34581912]; Tiron [PMID 17458902]; U-73122 [PMID 19927300]; U0126 [PMID 10779545, 11683414, 12169099, 12513686, 12547826, 14688022 and 24 more]; Urolithin A [PMID 23811531]; Vernodalin [PMID 32726518]; Vincristine [PMID 23649840]; Vitamin D metabolite [PMID 20368581]; Vitamin E [PMID 11522656, 19244175, 20015448]; Zinc deficiency [PMID 16373669, 16606632, 18593933]; acetaldehyde [PMID 7945571, 10799556, 11978551, 12065697]; acetylsalicylic acid [PMID 11981761, 14976132, 16600694, 16893520, 20457246, 21617849]; acrolein [PMID 11329622, 11849044, 16337876, 17196791, 17982132, 32699268]; acrylonitrile [PMID 16173056]; afimoxifene [PMID 19153601, 19935718].
JUN is affected by aflatoxin B1 [PMID 20106945, 21632981, 22100608, 33354967]; alcohol [PMID 24300283]; all-trans-retinoic acid [PMID 8950452, 10748128, 14724571, 15961395, 16052510, 16959971 and 5 more]; alpha phellandrene [PMID 25075043]; alpha-naphthoflavone [PMID 15019843]; alpha-pinene [PMID 32699268]; aluminium oxide [PMID 16488289]; alvocidib [PMID 12231544, 15014036]; amiodarone [PMID 25073960]; amphetamine [PMID 8298093, 15814102]; andrographolide [PMID 19426720]; anethole [PMID 10871845]; anthra[1,9-cd]pyrazol-6(2H)-one [PMID 12393500, 12534346, 12663670, 12774022, 12832416, 15019843 and 59 more]; antimycin A [PMID 16237197]; antroquinonol [PMID 25656647]; apigenin [PMID 15322261]; apocynin [PMID 22288910, 36988283]; apomorphine [PMID 14599342]; arachidonic acid [PMID 8764118, 16704987]; aristolochic acid A [PMID 33212167]; arsenic acid [PMID 14674888]; arsenite(3-) [PMID 14674888, 15037631, 16085347, 19059425, 22260869, 22959463 and 1 more]; artenimol [PMID 20152819]; atazanavir sulfate [PMID 32152650]; atorvastatin [PMID 18172863].
JUN is affected by atrazine [PMID 22378314]; azaspiracid [PMID 28939011]; azathioprine [PMID 22623647, 23958494]; bafilomycin A1 [PMID 20371669]; baicalein [PMID 17458902, 38230788]; bathocuproine disulfonic acid [PMID 15477007, 17032174]; batimastat [PMID 27117977]; benzene [PMID 15120971, 15122651, 15929907, 17119257, 19162166, 21325737 and 2 more]; benzene-1,2,4-triol [PMID 24530881]; benzo[a]pyrene [PMID 12799773, 15792794, 16041517, 17651958, 19408242, 20025956 and 13 more]; benzo[a]pyrene diol epoxide I [PMID 20018196, 20382639, 26238291, 27694624, 28593498]; benzofurans [PMID 30696844]; benzophenanthridine [PMID 23117580]; benzyl isothiocyanate [PMID 31587482]; beta-naphthoflavone [PMID 8375015]; bezafibrate [PMID 17360982]; bisphenol A [PMID 12021184, 19497385, 24495410, 24988533, 25181051, 25461909 and 13 more]; bortezomib [PMID 12393500, 16357177, 16985072, 17351739, 17495969, 17898295 and 4 more]; bucladesine [PMID 8526880, 9187264, 18755854, 26049102]; bufalin [PMID 21922632, 23949904]; busulfan [PMID 16882877]; butanal [PMID 26079696]; butylated hydroxyanisole [PMID 8375015]; butyric acid [PMID 9007151]; cadmium atom [PMID 1696944, 9535875, 10711420, 10874022, 11738272, 15010501 and 17 more].
JUN is affected by cadmium dichloride [PMID 7564105, 9043100, 9044050, 9417049, 9650640, 10637132 and 30 more]; cadmium sulfate [PMID 14687664, 21783983, 22094458]; calcitriol [PMID 8950452, 19748465]; camptothecin [PMID 9751194, 15585644, 30266318, 30885713]; cannabidiol [PMID 30096889, 32060308, 36988283]; cantharidin [PMID 27113412]; capsaicin [PMID 9580328, 12478662, 17292493, 17828457, 19502594, 20371669 and 1 more]; carbachol [PMID 9121362, 19002953, 19017493, 19200344]; carbamazepine [PMID 24752500, 25979313]; celecoxib [PMID 16463383, 18172863]; chelator [PMID 30911355]; chenodeoxycholic acid [PMID 8631127, 32152650, 33819548]; chloramphenicol [PMID 20338993]; chloropicrin [PMID 26352163]; chlorpyrifos [PMID 24793810, 28887667]; chromium atom [PMID 10593907]; chromium trioxide [PMID 9728050]; chromium(6+) [PMID 12902192, 27793765]; chrysene [PMID 12799773]; chrysin [PMID 15322261, 30578657]; cinnamaldehyde [PMID 17510524]; cisplatin [PMID 9751194, 11592233, 12663670, 17355264, 18289764, 19383537 and 12 more]; clofibrate [PMID 16600694]; cocaine [PMID 15814102, 18355967]; colforsin daropate hydrochloride [PMID 11675405].
JUN is affected by copper(II) chloride [PMID 17211630, 21911303]; copper(II) oxide [PMID 25336953, 32285662]; copper(II) sulfate [PMID 9728050, 19549813]; coumestrol [PMID 19167446]; crocidolite asbestos [PMID 7743507, 7796393, 8025751, 8386370, 9242432, 9705890 and 10 more]; cudraflavone B [PMID 23881456]; curcumin [PMID 15713895, 17148446, 17458902, 17596214, 18628248, 21493726 and 2 more]; cyclic ether [PMID 11774303]; cyclosporin A [PMID 20106945, 22147139, 25224403, 25562108, 27344345, 32152650]; cylindrospermopsin [PMID 23726867, 24921660]; cytarabine [PMID 1450413, 7949469]; daidzein [PMID 17266178]; deguelin [PMID 25322282]; dehydroepiandrosterone [PMID 25969534]; delphinidin [PMID 15740068]; delta-tocotrienol [PMID 21453743]; deoxycholic acid [PMID 32152650, 33819548]; deoxynivalenol [PMID 15371230, 15681167, 19360757, 20708668, 23792671, 24937323 and 5 more]; desipramine [PMID 18986328]; dexamethasone [PMID 11751517, 18097517]; diallyl disulfide [PMID 14522920]; diallyl trisulfide [PMID 16707465, 25927362, 35022635]; dibenziodolium [PMID 19429262]; diclofenac [PMID 24752500]; dicoumarol [PMID 11278392, 14701702, 17669387].
JUN is affected by dieckol [PMID 33164846]; dieldrin [PMID 15888667, 28385952, 31068361]; diethyl maleate [PMID 30261343]; digitoxin [PMID 19446813]; dimethyl sulfoxide [PMID 7662713]; dimethylarsinic acid [PMID 23192986]; dinophysistoxin 1 [PMID 28939011]; dioxygen [PMID 10780954, 12892836, 13679210, 17914565, 23452621, 25281567]; diphenhydramine [PMID 17390763]; dipyridamole [PMID 11051267]; diquat [PMID 21172416]; disodium selenite [PMID 10644709, 16944776, 17346688, 28757135]; disulfiram [PMID 21911303, 23033007]; divanadium pentaoxide [PMID 12676768, 17459161]; dopamine [PMID 15198987]; dorsomorphin [PMID 27188386]; doxorubicin [PMID 15205334, 15585644, 15870702, 15880572, 19351845, 21911303]; efavirenz [PMID 21958719]; ellagic acid [PMID 23811531]; endosulfan [PMID 15888667, 22146149]; enilconazole [PMID 32201337]; enzyme inhibitor [PMID 23301498]; equol [PMID 19427779]; etacrynic acid [PMID 23082001]; ethanol [PMID 23378141].
JUN is affected by ethyl methanesulfonate [PMID 23649840]; etoposide [PMID 10711420]; fenofibrate [PMID 16600694]; fenthion [PMID 21538558]; ferrosoferric oxide [PMID 30098274]; ferulic acid [PMID 15363954, 15486966]; fisetin [PMID 31044527]; flavonol [PMID 17458902]; flubendazole [PMID 32652169]; fluoxetine [PMID 17105902, 18836303]; folic acid [PMID 16898872, 23378141]; formaldehyde [PMID 17938736, 20655997, 23649840, 28937961]; fotemustine [PMID 23578789]; fulvestrant [PMID 12154049, 14710592, 17125913, 30682495]; gallic acid [PMID 27087131, 27634460]; gefitinib [PMID 21787763]; gemcitabine [PMID 23033007]; genistein [PMID 17088408, 17266178, 19427779, 20673057, 23452621, 24685904]; geraniol [PMID 27683099]; glutathione [PMID 16112521, 23370007, 30266318]; glycitein [PMID 17088408]; glycochenodeoxycholic acid [PMID 21507240, 32152650, 33819548]; glycocholic acid [PMID 32152650, 33819548]; glycodeoxycholic acid [PMID 32152650, 33819548]; gossypin [PMID 30536456].
JUN is affected by guggulsterone [PMID 17475222]; heparin [PMID 1730747, 16556679]; heptachlor [PMID 15888667]; hexachlorocyclohexane [PMID 15888667]; hexadecanoic acid [PMID 33736254]; hexanone [PMID 14757120]; hyaluronic acid [PMID 12402308]; hydrogen peroxide [PMID 7796393, 8853906, 9559875, 9890986, 10469363, 10843682 and 24 more]; hydrolysable tannin [PMID 15976037]; hydroquinone [PMID 23288922, 23791922, 26807887]; hydroquinone O-beta-D-glucopyranoside [PMID 17103032]; hydroxychloroquine [PMID 25321315]; hydroxytyrosol [PMID 12482581]; hyperforin [PMID 15622447]; imatinib methanesulfonate [PMID 12231544]; indole-3-methanol [PMID 29992829]; indometacin [PMID 15804060, 16984733]; ionomycin [PMID 9580328, 15263067, 15477007, 15705907, 25073960]; irinotecan [PMID 15956246, 20097248]; iron dichloride [PMID 35984750]; iron(2+) sulfate (anhydrous) [PMID 21540303]; isoflavones [PMID 17374662]; isovitexin 8-C-beta-glucoside [PMID 26084452, 26243020]; kaempferol [PMID 15322261, 20594614, 37115092]; lapatinib [PMID 25221644].
JUN is affected by lead diacetate [PMID 23765435]; lead(0) [PMID 21377791, 24106166, 28903495]; leflunomide [PMID 28988120]; lificiguat [PMID 11051267]; linalool [PMID 19922762]; lipopolysaccharide [PMID 9122163, 12051995, 12057914, 15312234, 15919760, 16415329 and 20 more]; lithocholic acid [PMID 19782465]; lovastatin [PMID 19360310]; luteolin [PMID 15322261, 15334063, 16343431, 30133131]; luteolin 7-O-neohesperidoside [PMID 26084452, 26243020]; lycopene [PMID 16886892]; mancozeb; manganese(II) chloride [PMID 20152896]; masoprocol [PMID 15034932]; mechlorethamine [PMID 31639410]; melittin [PMID 20082219]; menadione [PMID 12215205, 12414654]; mercaptoethanol [PMID 10644709]; mercury dibromide [PMID 27188386]; metformin [PMID 20590612]; methamphetamine [PMID 11746378]; methohexital [PMID 15263067]; methotrexate [PMID 24444433, 25327736]; methyl methanesulfonate [PMID 16061660, 23649840]; methylarsonic acid [PMID 23192986].
JUN is affected by methylarsonous acid [PMID 17093206, 20045430, 22015448, 25177542]; methylisothiazolinone [PMID 31629900]; methylmercury chloride [PMID 23458150, 28001369]; methylmercury compound [PMID 15712295, 23838314]; methyltestosterone [PMID 27344345]; mibolerone [PMID 20148354]; microcystin-LR [PMID 17654400, 23891578, 26506538, 28062358]; minocycline [PMID 17872917]; miquelianin [PMID 12054679]; mitomycin C [PMID 16186332]; mitoxantrone [PMID 8219202]; monocrotophos [PMID 28887667]; morphine [PMID 19292871]; myo-inositol hexakisphosphate [PMID 15868430]; naphthalene [PMID 14595851]; naphthoquinone [PMID 23811387]; nefazodone [PMID 27288927, 32152650]; nickel atom [PMID 23195993]; nickel subsulfide [PMID 11504688]; nickel sulfate [PMID 16314067, 17382205, 19131640, 20493934]; niclosamide [PMID 24750999]; nilotinib [PMID 23883479]; nimustine [PMID 23578789, 26418950]; nitrogen oxide [PMID 16041517]; nocodazole [PMID 12221076].
JUN is affected by obeticholic acid [PMID 27939613]; ochratoxin A [PMID 17316727, 30763683]; okadaic acid [PMID 7723735, 16052510, 19000923, 19716839, 28939011, 31115591]; oltipraz [PMID 33959992]; omipalisib [PMID 22733540]; organoselenium compound [PMID 25167922]; ouabain [PMID 28795476]; oxaliplatin [PMID 19728331]; oxidopamine [PMID 14599342, 18675900, 19443200]; ozone [PMID 32699268, 35430440]; p-chloromercuribenzoic acid [PMID 27188386]; p-cresol [PMID 25668154]; paclitaxel [PMID 11160861, 15585644, 16211241, 19815708, 20106947]; panobinostat [PMID 18445700, 26272509]; paracetamol [PMID 10915739, 11264010, 12540782, 12774022, 12958197, 15606129 and 15 more]; paraquat [PMID 7662713, 10464329, 16237197, 17048122, 27288846, 28474156 and 1 more]; pentobarbital [PMID 15263067]; perfluorooctane-1-sulfonic acid [PMID 20127074, 36988283]; perfluorooctanoic acid [PMID 18467677, 25868421, 26794494]; perifosine [PMID 15781658]; pesticide [PMID 21538558]; phenethyl caffeate [PMID 16085347]; phenobarbital [PMID 19159669]; phenylmercury acetate [PMID 26272509, 27188386]; phorbol 13-acetate 12-myristate [PMID 1730747, 1932749, 8219202, 8386370, 8616849, 8777434 and 44 more].
JUN is affected by phylloquinone [PMID 20301194]; piperine [PMID 21354279, 22542552]; pirfenidone [PMID 22399296]; pirinixic acid [PMID 17360982]; platycodin D [PMID 20412017]; plitidepsin [PMID 18089842]; polychlorobiphenyl [PMID 21334430]; polycyclic arene [PMID 24910982]; polyphosphates [PMID 27481191]; potassium dichromate [PMID 11678615, 16775837, 20493934]; prodigiosin [PMID 31077745]; propan-2-ol [PMID 22020770]; propanil [PMID 14976341]; prostaglandin E2 [PMID 19201774]; prostaglandin I2 [PMID 19201774]; prostaglandin J2 [PMID 11401521]; pyrrolidine dithiocarbamate [PMID 12482581, 15477007, 17032174]; quercetin [PMID 10484327, 10620351, 14688022, 15795422, 17458902, 18341430 and 10 more]; quinazolines [PMID 21075094]; raloxifene hydrochloride [PMID 12154049, 15712295]; razoxane [PMID 10487526]; reactive oxygen species [PMID 12361705, 25800948]; resiniferatoxin [PMID 9580328]; rifampicin [PMID 21127053]; rigosertib [PMID 22351695].
JUN is affected by rimonabant [PMID 8526880]; ritonavir [PMID 15504750]; romidepsin [PMID 15014036]; ropinirole [PMID 18242171]; rotenone [PMID 10780954, 11181820, 14976342, 17324951, 18242171, 20594614 and 3 more]; rottlerin [PMID 18628248, 20599481]; rutin [PMID 20015448]; ruxolitinib [PMID 22941906]; sclareol [PMID 33164868]; secobarbital [PMID 15263067]; selenocystine [PMID 23838314]; selenomethionine [PMID 20121705]; sertraline [PMID 24194395, 24865413]; silicon dioxide [PMID 19073995, 21540303, 22300531, 25351596, 25949234, 27621875 and 2 more]; silver molecular entity [PMID 21925250, 30096344]; simvastatin [PMID 12753293, 15187114, 15488325, 17125918, 19360310]; sodium arsenite [PMID 9442025, 9535875, 9710602, 9728050, 10521501, 10910055 and 44 more]; sodium dichromate [PMID 28624442]; sorafenib [PMID 16985072, 20301194, 21062976, 22963400]; spermine [PMID 20121705]; sphingosine 1-phosphate; styrene [PMID 15212811]; sulforaphane [PMID 16201852]; sulindac sulfide [PMID 11051267, 16704987]; sulindac sulfone [PMID 11051267, 11278263, 15970671].
JUN is affected by suramin [PMID 14674888]; tamoxifen [PMID 14645110, 19095770, 22399296]; tartrazine [PMID 33819548]; taurolithocholic acid [PMID 18164257]; tebufenpyrad [PMID 33512557]; terbufos [PMID 21538558]; terbutaline [PMID 11675405, 12826277]; tert-butyl hydroperoxide [PMID 12414654, 15105052, 15336504, 27509014]; tetrachloroethene [PMID 16010555]; tetramethylpyrazine [PMID 26404762]; tetraphene [PMID 21635667]; thalidomide [PMID 20525221]; thapsigargin [PMID 23576437, 29453283]; thiamylal [PMID 15263067]; thimerosal [PMID 16870260]; thiopental [PMID 15263067]; titanium dioxide [PMID 19695278, 20005940, 30098274]; tofacitinib [PMID 22941906]; topotecan [PMID 23578789]; torcetrapib [PMID 23228038]; trametinib [PMID 22733540]; transplatin [PMID 19383537]; triacsin C [PMID 16704987]; tributylstannane [PMID 18989867, 21626652, 22223438]; trichostatin A [PMID 15179185, 15781658, 15901671, 21911040, 24935251, 26272509].
JUN is affected by triclosan [PMID 19874453, 33819548]; troglitazone [PMID 11401521, 12475986]; tunicamycin [PMID 17127020, 22378314, 29453283, 33545341]; tyrphostin AG 1478 [PMID 11329622, 14674888, 25343777]; urethane [PMID 28818685]; valproic acid [PMID 9098922, 15901671, 17963808, 23179753, 24383497, 25979313 and 3 more]; vanadyl sulfate [PMID 9728050]; varenicline [PMID 28842382]; vincaleukoblastine [PMID 12221076]; volatile organic compound [PMID 32699268]; vorinostat [PMID 10597302, 15781658, 20531243, 27188386]; wortmannin [PMID 16499871]; xanthohumol [PMID 27317025]; zinc dichloride [PMID 11306679, 19000923, 21540303, 33645215]; zinc oxide [PMID 22166487]; zinc protoporphyrin [PMID 27829220]; zinc sulfate [PMID 9728050, 16606632]; ziram [PMID 21859362].
JUN is in a complex with ABCC1; ABCC2; AR; ATF2 [PMID 14681455, 20102225, 23661758, 28186491, 31799611]; CCND1; CDKN1A; CREBBP; CXCL12; CXCL8; CYP1A2; CYP7A1; DPYD; ESR1 [PMID 11477071]; ESR2; FOS [PMID 7816143, 8628277, 9334186, 9443941, 9510247, 9732876 and 8 more]; FOSB [PMID 11094261]; FOSL1 [PMID 11094261]; FOSL2 [PMID 11094261]; GADD45A; GADD45B; HMGB1; HMOX1; MAPK12; MIR122; MIR21.
JUN is in a complex with MMP1; MMP9; MYC; NQO1; PLAUR; PPP2CA; PTGS2; PTPRO; REST; RORA; S100A12; S100A8; SP1; SPP1; SREBF2; TGIF1; TOP1; TP53; TREX1; VDR.